Dietary fiber binding in Homo sapiens
Subsystem of Recon 2, a genome-scale metabolic model of Homo sapiens, version 2.04. It holds 12 reactions.

- glycocholate + beta-glucans => beta glucan-glycocholate complex in the extracellular space. binding of betaglucans with glycocholate in the intestinal lumen, reducing serum cholsterol levels., no gene assigned. PMID 17251929, 18302966. oxidized beta glucan forms binds the bile acids more effectively. beta glucan binds bile acids and leads to enhanced excretion, there by the 7-alpha hydroxylase pathway is activated laeding to increased cholesterol catabolism for synthesis of more bile acids (regulates cholesterol metabolism). however the decreased serum cholesterol levels are brought about by many other cumulative effects (water unstirred action of dieatary fibres, glycemic role etc) (PMID: 18302966, Gunness P, Gidley MJ. (2010). Food & Function 1: 149-55).
- taurocholate + beta-glucans => beta glucan-taurocholic acid complex in the extracellular space. binding of betaglucans with taurocholate in the intestinal lumen, reducing serum cholsterol levels., no gene assigned. PMID 17251929, 18302966. oxidized beta glucan forms binds the bile acids more effectively. beta glucan binds bile acids and leads to enhanced excretion, there by the 7-alpha hydroxylase pathway is activated laeding to increased cholesterol catabolism for synthesis of more bile acids (regulates cholesterol metabolism). however the decreased serum cholesterol levels are brought about by many other cumulative effects (water unstirred action of dieatary fibres, glycemic role etc) (PMID: 18302966, Gunness P, Gidley MJ. (2010). Food & Function 1: 149-55).
- beta-glucans + Taurodeoxycholic acid => beta glucan-taurodeoxycholic acid complex in the extracellular space. binding of betaglucans with taurodeoxycholate in the intestinal lumen, reducing serum cholsterol levels., no gene assigned. PMID 17251929, 18302966. oxidized beta glucan forms binds the bile acids more effectively. beta glucan binds bile acids and leads to enhanced excretion, there by the 7-alpha hydroxylase pathway is activated laeding to increased cholesterol catabolism for synthesis of more bile acids (regulates cholesterol metabolism). however the decreased serum cholesterol levels are brought about by many other cumulative effects (water unstirred action of dieatary fibres, glycemic role etc) (PMID: 18302966, Gunness P, Gidley MJ. (2010). Food & Function 1: 149-55).
- gums + deoxycholic acid => guar gum-deoxyxholic acid complex in the extracellular space. binding of guar gums with deoxyxholic acid in the intestinal lumen, reducing serum cholsterol levels., no gene assigned. PMID 21611850, 7825524, 18302966. guar gum binds bile acids and leads to enhanced excretion, there by the 7-alpha hydroxylase pathway is activated laeding to increased cholesterol catabolism for synthesis of more bile acids (regulates cholesterol metabolism). however the decreased serum cholesterol levels are brought about by many other cumulative effects (water unstirred action of dieatary fibres, glycemic role etc) (PMID: 18302966, Gunness P, Gidley MJ. (2010). Food & Function 1: 149-55).
- glycocholate + gums => guar gum-glycocholate complex in the extracellular space. Binding of guar gums with glycocholate in the intestinal lumen, reducing serum cholsterol levels., no gene assigned. PMID 21611850, 7825524, 18302966. guar gum binds bile acids and leads to enhanced excretion, there by the 7-alpha hydroxylase pathway is activated laeding to increased cholesterol catabolism for synthesis of more bile acids (regulates cholesterol metabolism). however the decreased serum cholesterol levels are brought about by many other cumulative effects (water unstirred action of dieatary fibres, glycemic role etc) (PMID: 18302966, Gunness P, Gidley MJ. (2010). Food & Function 1: 149-55).
- taurocholate + gums => guar gum-taurocholic acid complex in the extracellular space. Binding of guar gums with taurocholate in the intestinal lumen, reducing serum cholsterol levels., no gene assigned. PMID 21611850, 7825524, 18302966. guar gum binds bile acids and leads to enhanced excretion, there by the 7-alpha hydroxylase pathway is activated laeding to increased cholesterol catabolism for synthesis of more bile acids (regulates cholesterol metabolism). however the decreased serum cholesterol levels are brought about by many other cumulative effects (water unstirred action of dieatary fibres, glycemic role etc) (PMID: 18302966, Gunness P, Gidley MJ. (2010). Food & Function 1: 149-55).
- H+ + deoxycholic acid + pectins => pectin-deoxycholic acid complex in the extracellular space. binding of pectins with deoxycholic acid in the intestinal lumen, reducing serum cholsterol levels., no gene assigned. PMID 16925468, 12537466, 9808647, 18302966. pectin binds bile acids and leads to enhanced excretion, there by the 7-alpha hydroxylase pathway is activated laeding to increased cholesterol catabolism for synthesis of more bile acids (regulates cholesterol metabolism). however the decreased serum cholesterol levels are brought about by many other cumulative effects (water unstirred action of dieatary fibres, glycemic role etc) (PMID: 18302966, Gunness P, Gidley MJ. (2010). Food & Function 1: 149-55). pectin also binds more effeciently cholic acid.  one proton added to reactants for elemental balancing.
- H+ + glycocholate + pectins => pectin-glycocholate complex in the extracellular space. binding of pectins with glycocholate in the intestinal lumen, reducing serum cholsterol levels., no gene assigned. PMID 16925468, 12537466, 9808647, 18302966. pectin binds bile acids and leads to enhanced excretion, there by the 7-alpha hydroxylase pathway is activated laeding to increased cholesterol catabolism for synthesis of more bile acids (regulates cholesterol metabolism). however the decreased serum cholesterol levels are brought about by many other cumulative effects (water unstirred action of dieatary fibres, glycemic role etc) (PMID: 18302966, Gunness P, Gidley MJ. (2010). Food & Function 1: 149-55). pectin also binds more effeciently cholic acid. one proton added to reactants for elemental balancing.
- H+ + taurocholate + pectins => pectin-taurocholic acid complex in the extracellular space. Binding of pectins with taurocholate in the intestinal lumen, reducing serum cholsterol levels., no gene assigned. PMID 16925468, 12537466, 9808647, 18302966. pectin binds bile acids and leads to enhanced excretion, there by the 7-alpha hydroxylase pathway is activated laeding to increased cholesterol catabolism for synthesis of more bile acids (regulates cholesterol metabolism). however the decreased serum cholesterol levels are brought about by many other cumulative effects (water unstirred action of dieatary fibres, glycemic role etc) (PMID: 18302966, Gunness P, Gidley MJ. (2010). Food & Function 1: 149-55). pectin also binds more effeciently cholic acid. one proton added to reactants for elemental balancing.
- glycocholate + psyllium => psillium-glycocholic acid complex in the extracellular space. binding of psyllium with glycocholate in the intestinal lumen, reducing serum cholsterol levels., no gene assigned. PMID 18302966. psyllium consists of two parts- arabinoxylan, which is a hemi-cellulose and beta-sitosterol. Psyllium binds bile acids and leads to enhanced excretion, there by the 7-alpha hydroxylase pathway is activated laeding to increased cholesterol catabolism for synthesis of more bile acids (regulates cholesterol metabolism). however the decreased serum cholesterol levels are brought about by many other cumulative effects (water unstirred action of dieatary fibres, glycemic role etc) (PMID: 18302966, Gunness P, Gidley MJ. (2010). Food & Function 1: 149-55).
- taurocholate + psyllium => psyllium-taurocholic acid complex in the extracellular space. binding of psyllium with taurocholate in the intestinal lumen, reducing serum cholsterol levels., no gene assigned. PMID 18302966. psyllium consists of two parts- arabinoxylan, which is a hemi-cellulose and beta-sitosterol. Psyllium binds bile acids and leads to enhanced excretion, there by the 7-alpha hydroxylase pathway is activated laeding to increased cholesterol catabolism for synthesis of more bile acids (regulates cholesterol metabolism). however the decreased serum cholesterol levels are brought about by many other cumulative effects (water unstirred action of dieatary fibres, glycemic role etc) (PMID: 18302966, Gunness P, Gidley MJ. (2010). Food & Function 1: 149-55).
- Taurodeoxycholic acid + psyllium => psyllium-taurodeoxycholic acid complex in the extracellular space. binding of psyllium with taurodeoxycholate in the intestinal lumen, reducing serum cholsterol levels., no gene assigned. PMID 18302966. psyllium consists of two parts- arabinoxylan, which is a hemi-cellulose and beta-sitosterol. Psyllium binds bile acids and leads to enhanced excretion, there by the 7-alpha hydroxylase pathway is activated laeding to increased cholesterol catabolism for synthesis of more bile acids (regulates cholesterol metabolism). however the decreased serum cholesterol levels are brought about by many other cumulative effects (water unstirred action of dieatary fibres, glycemic role etc) (PMID: 18302966, Gunness P, Gidley MJ. (2010). Food & Function 1: 149-55). Deoxycholic acid is a secondary bile salt for